Compound: Mulberrofuran C
KEGG compound C08928

Properties:
- Formula: C34H28O9
- Exact mass: 580.1733
- Mol weight: 580.58

Classification:
- Phytochemical compounds > Flavonoids > Complex flavonoids > Diels-Alder adduct of chalcone

Cross-references:
- CAS: 77996-04-4
- PubChem: 11120
- KNApSAcK: C00002405
- NIKKAJI: J2.767.385F
